Ionomycin (part 17 of 18)
Oryctolagus cuniculus, Comparative Toxicogenomics Database, MeSH D015759

- [Tetradecanoylphorbol Acetate co-treated with Ionomycin] results in decreased expression of TMEM218 mRNA (PMID 25613284)
- [Tetradecanoylphorbol Acetate co-treated with Ionomycin] results in decreased expression of TMEM234 mRNA (PMID 25613284)
- [Tetradecanoylphorbol Acetate co-treated with Ionomycin] results in decreased expression of TMEM237 mRNA (PMID 25613284)
- [Tetradecanoylphorbol Acetate co-treated with Ionomycin] results in increased expression of TMEM241 mRNA (PMID 25613284)
- [Tetradecanoylphorbol Acetate co-treated with Ionomycin] results in decreased expression of TMEM258 mRNA (PMID 25613284)
- [Tetradecanoylphorbol Acetate co-treated with Ionomycin] results in decreased expression of TMEM37 mRNA (PMID 25613284)
- [Tetradecanoylphorbol Acetate co-treated with Ionomycin] results in increased expression of TMEM39A mRNA (PMID 25613284)
- [Tetradecanoylphorbol Acetate co-treated with Ionomycin] results in decreased expression of TMEM42 mRNA (PMID 25613284)
- [Tetradecanoylphorbol Acetate co-treated with Ionomycin] results in increased expression of TMEM44 mRNA (PMID 25613284)
- [Tetradecanoylphorbol Acetate co-treated with Ionomycin] results in decreased expression of TMEM47 mRNA (PMID 25613284)
- [Tetradecanoylphorbol Acetate co-treated with Ionomycin] results in decreased expression of TMEM50A mRNA (PMID 25613284)
- [Tetradecanoylphorbol Acetate co-treated with Ionomycin] results in decreased expression of TMEM51 mRNA (PMID 25613284)
- [Tetradecanoylphorbol Acetate co-treated with Ionomycin] results in increased expression of TMEM52B mRNA (PMID 25613284)
- [Tetradecanoylphorbol Acetate co-treated with Ionomycin] results in decreased expression of TMEM59 mRNA (PMID 25613284)
- [Tetradecanoylphorbol Acetate co-treated with Ionomycin] results in decreased expression of TMEM60 mRNA (PMID 25613284)
- [Tetradecanoylphorbol Acetate co-treated with Ionomycin] results in decreased expression of TMEM63A mRNA (PMID 25613284)
- [Tetradecanoylphorbol Acetate co-treated with Ionomycin] results in increased expression of TMEM67 mRNA (PMID 25613284)
- [Tetradecanoylphorbol Acetate co-treated with Ionomycin] results in increased expression of TMEM69 mRNA (PMID 25613284)
- [Tetradecanoylphorbol Acetate co-treated with Ionomycin] results in increased expression of TMEM70 mRNA (PMID 25613284)
- [Tetradecanoylphorbol Acetate co-treated with Ionomycin] results in decreased expression of TMEM71 mRNA (PMID 25613284)
- [Tetradecanoylphorbol Acetate co-treated with Ionomycin] results in decreased expression of TMEM79 mRNA (PMID 25613284)
- [Tetradecanoylphorbol Acetate co-treated with Ionomycin] results in decreased expression of TMEM86A mRNA (PMID 25613284)
- [Tetradecanoylphorbol Acetate co-treated with Ionomycin] results in increased expression of TMEM87B mRNA (PMID 25613284)
- [Tetradecanoylphorbol Acetate co-treated with Ionomycin] results in increased expression of TMEM88 mRNA (PMID 25613284)
- [Tetradecanoylphorbol Acetate co-treated with Ionomycin] results in decreased expression of TMEM89 mRNA (PMID 25613284)
- [Tetradecanoylphorbol Acetate co-treated with Ionomycin] results in decreased expression of TMEM8B mRNA (PMID 25613284)
- [Tetradecanoylphorbol Acetate co-treated with Ionomycin] results in increased expression of TMOD2 mRNA (PMID 25613284)
- [Tetradecanoylphorbol Acetate co-treated with Ionomycin] affects the expression of TMPO mRNA (PMID 25613284)
- [Tetradecanoylphorbol Acetate co-treated with Ionomycin] results in decreased expression of TMSB10 mRNA (PMID 25613284)
- [Tetradecanoylphorbol Acetate co-treated with Ionomycin] results in increased expression of TMSB15A mRNA (PMID 25613284)
- [Tetradecanoylphorbol Acetate co-treated with Ionomycin] results in decreased expression of TMSB15B mRNA (PMID 25613284)
- [Tetradecanoylphorbol Acetate co-treated with Ionomycin] results in decreased expression of TMUB1 mRNA (PMID 25613284)
- [Tetradecanoylphorbol Acetate co-treated with Ionomycin] results in decreased expression of TMX1 mRNA (PMID 25613284)
- [Tetradecanoylphorbol Acetate co-treated with Ionomycin] results in increased expression of TNF mRNA (PMID 25613284)
- [Tetradecanoylphorbol Acetate co-treated with Ionomycin] affects the expression of TNFAIP3 mRNA (PMID 25613284)
- [Tetradecanoylphorbol Acetate co-treated with Ionomycin] results in decreased expression of TNFAIP8L2 mRNA (PMID 25613284)
- [Tetradecanoylphorbol Acetate co-treated with Ionomycin] results in decreased expression of TNFAIP8L3 mRNA (PMID 25613284)
- [Tetradecanoylphorbol Acetate co-treated with Ionomycin] results in decreased expression of TNFRSF11B mRNA (PMID 25613284)
- [Tetradecanoylphorbol Acetate co-treated with Ionomycin] results in increased expression of TNFRSF12A mRNA (PMID 25613284)
- [Tetradecanoylphorbol Acetate co-treated with Ionomycin] results in increased expression of TNFRSF13B mRNA (PMID 25613284)
- [Tetradecanoylphorbol Acetate co-treated with Ionomycin] results in decreased expression of TNFRSF17 mRNA (PMID 25613284)
- [Tetradecanoylphorbol Acetate co-treated with Ionomycin] results in decreased expression of TNFRSF1A mRNA (PMID 25613284)
- [Tetradecanoylphorbol Acetate co-treated with Ionomycin] results in decreased expression of TNFRSF1B mRNA (PMID 25613284)
- [Tetradecanoylphorbol Acetate co-treated with Ionomycin] results in increased expression of TNFRSF21 mRNA (PMID 25613284)
- [Tetradecanoylphorbol Acetate co-treated with Ionomycin] results in increased expression of TNFRSF25 mRNA (PMID 25613284)
- [Tetradecanoylphorbol Acetate co-treated with Ionomycin] results in increased expression of TNFRSF8 mRNA (PMID 25613284)
- [Tetradecanoylphorbol Acetate co-treated with Ionomycin] results in increased expression of TNFRSF9 mRNA (PMID 25613284)
- [Tetradecanoylphorbol Acetate co-treated with Ionomycin] results in decreased expression of TNFSF10 mRNA (PMID 25613284)
- [Tetradecanoylphorbol Acetate co-treated with Ionomycin] results in increased expression of TNFSF11 mRNA (PMID 25613284)
- [Tetradecanoylphorbol Acetate co-treated with Ionomycin] results in decreased expression of TNFSF13 mRNA (PMID 25613284)
- [Tetradecanoylphorbol Acetate co-treated with Ionomycin] results in increased expression of TNFSF14 mRNA (PMID 25613284)
- [Tetradecanoylphorbol Acetate co-treated with Ionomycin] results in decreased expression of TNFSF8 mRNA (PMID 25613284)
- [Tetradecanoylphorbol Acetate co-treated with Ionomycin] results in decreased expression of TNIP1 mRNA (PMID 25613284)
- [Tetradecanoylphorbol Acetate co-treated with Ionomycin] results in decreased expression of TNIP2 mRNA (PMID 25613284)
- [Tetradecanoylphorbol Acetate co-treated with Ionomycin] results in decreased expression of TNKS1BP1 mRNA (PMID 25613284)
- [Tetradecanoylphorbol Acetate co-treated with Ionomycin] results in decreased expression of TNRC6A mRNA (PMID 25613284)
- [Tetradecanoylphorbol Acetate co-treated with Ionomycin] results in decreased expression of TNRC6B mRNA (PMID 25613284)
- [Tetradecanoylphorbol Acetate co-treated with Ionomycin] results in decreased expression of TOM1 mRNA (PMID 25613284)
- [Tetradecanoylphorbol Acetate co-treated with Ionomycin] results in increased expression of TOMM20 mRNA (PMID 25613284)
- [Tetradecanoylphorbol Acetate co-treated with Ionomycin] results in increased expression of TOMM7 mRNA (PMID 25613284)
- [Tetradecanoylphorbol Acetate co-treated with Ionomycin] results in increased expression of TOMM70A mRNA (PMID 25613284)
- [Tetradecanoylphorbol Acetate co-treated with Ionomycin] results in increased expression of TOP2A mRNA (PMID 25613284)
- [Tetradecanoylphorbol Acetate co-treated with Ionomycin] results in decreased expression of TOP2B mRNA (PMID 25613284)
- [Tetradecanoylphorbol Acetate co-treated with Ionomycin] results in increased expression of TOR1A mRNA (PMID 25613284)
- [Tetradecanoylphorbol Acetate co-treated with Ionomycin] results in decreased expression of TOR1AIP2 mRNA (PMID 25613284)
- [Tetradecanoylphorbol Acetate co-treated with Ionomycin] results in increased expression of TP53 mRNA (PMID 25613284)
- [Tetradecanoylphorbol Acetate co-treated with Ionomycin] results in decreased expression of TP53I13 mRNA (PMID 25613284)
- [Tetradecanoylphorbol Acetate co-treated with Ionomycin] results in decreased expression of TP53I3 mRNA (PMID 25613284)
- [Tetradecanoylphorbol Acetate co-treated with Ionomycin] results in decreased expression of TP53INP1 mRNA (PMID 25613284)
- [Tetradecanoylphorbol Acetate co-treated with Ionomycin] results in decreased expression of TP63 mRNA (PMID 25613284)
- [Tetradecanoylphorbol Acetate co-treated with Ionomycin] results in decreased expression of TPD52 mRNA (PMID 25613284)
- [Tetradecanoylphorbol Acetate co-treated with Ionomycin] results in decreased expression of TPM1 mRNA (PMID 25613284)
- [Tetradecanoylphorbol Acetate co-treated with Ionomycin] results in decreased expression of TPM2 mRNA (PMID 25613284)
- [Tetradecanoylphorbol Acetate co-treated with Ionomycin] results in decreased expression of TPM4 mRNA (PMID 25613284)
- [Tetradecanoylphorbol Acetate co-treated with Ionomycin] results in decreased expression of TPMT mRNA (PMID 25613284)
- [Tetradecanoylphorbol Acetate co-treated with Ionomycin] results in decreased expression of TPP1 mRNA (PMID 25613284)
- [Tetradecanoylphorbol Acetate co-treated with Ionomycin] results in increased expression of TPP2 mRNA (PMID 25613284)
- [Tetradecanoylphorbol Acetate co-treated with Ionomycin] results in increased expression of TPRKB mRNA (PMID 25613284)
- [Tetradecanoylphorbol Acetate co-treated with Ionomycin] results in increased expression of TPST1 mRNA (PMID 25613284)
- [Tetradecanoylphorbol Acetate co-treated with Ionomycin] results in decreased expression of TPST2 mRNA (PMID 25613284)
- [Tetradecanoylphorbol Acetate co-treated with Ionomycin] affects the expression of TPX2 mRNA (PMID 25613284)
- [Tetradecanoylphorbol Acetate co-treated with Ionomycin] results in increased expression of TRA2B mRNA (PMID 25613284)
- [Tetradecanoylphorbol Acetate co-treated with Ionomycin] results in decreased expression of TRABD2A mRNA (PMID 25613284)
- [Tetradecanoylphorbol Acetate co-treated with Ionomycin] results in decreased expression of TRADD mRNA (PMID 25613284)
- [Tetradecanoylphorbol Acetate co-treated with Ionomycin] results in decreased expression of TRAF1 mRNA (PMID 25613284)
- [Tetradecanoylphorbol Acetate co-treated with Ionomycin] results in decreased expression of TRAF3 mRNA (PMID 25613284)
- [Tetradecanoylphorbol Acetate co-treated with Ionomycin] results in increased expression of TRAF3IP2 mRNA (PMID 25613284)
- [Tetradecanoylphorbol Acetate co-treated with Ionomycin] results in decreased expression of TRAF3IP3 mRNA (PMID 25613284)
- [Tetradecanoylphorbol Acetate co-treated with Ionomycin] results in increased expression of TRAF4 mRNA (PMID 25613284)
- [Tetradecanoylphorbol Acetate co-treated with Ionomycin] results in increased expression of TRAF5 mRNA (PMID 25613284)
- [Tetradecanoylphorbol Acetate co-treated with Ionomycin] results in increased expression of TRAIP mRNA (PMID 25613284)
- [Tetradecanoylphorbol Acetate co-treated with Ionomycin] results in decreased expression of TRAK2 mRNA (PMID 25613284)
- [Tetradecanoylphorbol Acetate co-treated with Ionomycin] results in decreased expression of TRAM2 mRNA (PMID 25613284)
- [Tetradecanoylphorbol Acetate co-treated with Ionomycin] results in decreased expression of TRAPPC1 mRNA (PMID 25613284)
- [Tetradecanoylphorbol Acetate co-treated with Ionomycin] results in decreased expression of TRAPPC11 mRNA (PMID 25613284)
- [Tetradecanoylphorbol Acetate co-treated with Ionomycin] results in decreased expression of TRAPPC3 mRNA (PMID 25613284)
- [Tetradecanoylphorbol Acetate co-treated with Ionomycin] results in decreased expression of TRDMT1 mRNA (PMID 25613284)
- [Tetradecanoylphorbol Acetate co-treated with Ionomycin] results in decreased expression of TREM1 mRNA (PMID 25613284)
- [Tetradecanoylphorbol Acetate co-treated with Ionomycin] results in decreased expression of TREM2 mRNA (PMID 25613284)
- [Tetradecanoylphorbol Acetate co-treated with Ionomycin] results in decreased expression of TREML1 mRNA (PMID 25613284)
- [Tetradecanoylphorbol Acetate co-treated with Ionomycin] results in decreased expression of TREML2 mRNA (PMID 25613284)
- [Tetradecanoylphorbol Acetate co-treated with Ionomycin] results in increased expression of TRIB3 mRNA (PMID 25613284)
- [Tetradecanoylphorbol Acetate co-treated with Ionomycin] results in decreased expression of TRIM13 mRNA (PMID 25613284)
- [Tetradecanoylphorbol Acetate co-treated with Ionomycin] results in decreased expression of TRIM14 mRNA (PMID 25613284)
- [Tetradecanoylphorbol Acetate co-treated with Ionomycin] results in decreased expression of TRIM2 mRNA (PMID 25613284)
- [Tetradecanoylphorbol Acetate co-treated with Ionomycin] results in increased expression of TRIM24 mRNA (PMID 25613284)
- [Tetradecanoylphorbol Acetate co-treated with Ionomycin] results in decreased expression of TRIM25 mRNA (PMID 25613284)
- [Tetradecanoylphorbol Acetate co-treated with Ionomycin] results in decreased expression of TRIM27 mRNA (PMID 25613284)
- [Tetradecanoylphorbol Acetate co-treated with Ionomycin] results in increased expression of TRIM28 mRNA (PMID 25613284)
- [Tetradecanoylphorbol Acetate co-treated with Ionomycin] results in increased expression of TRIM37 mRNA (PMID 25613284)
- [Tetradecanoylphorbol Acetate co-treated with Ionomycin] results in decreased expression of TRIM38 mRNA (PMID 25613284)
- [Tetradecanoylphorbol Acetate co-treated with Ionomycin] results in decreased expression of TRIM47 mRNA (PMID 25613284)
- [Tetradecanoylphorbol Acetate co-treated with Ionomycin] results in decreased expression of TRIM56 mRNA (PMID 25613284)
- [Tetradecanoylphorbol Acetate co-treated with Ionomycin] results in decreased expression of TRIM6 mRNA (PMID 25613284)
- [Tetradecanoylphorbol Acetate co-treated with Ionomycin] results in increased expression of TRIM69 mRNA (PMID 25613284)
- [Tetradecanoylphorbol Acetate co-treated with Ionomycin] results in decreased expression of TRIM8 mRNA (PMID 25613284)
- [Tetradecanoylphorbol Acetate co-treated with Ionomycin] results in increased expression of TRMT10C mRNA (PMID 25613284)
- [Tetradecanoylphorbol Acetate co-treated with Ionomycin] results in increased expression of TRMT11 mRNA (PMID 25613284)
- [Tetradecanoylphorbol Acetate co-treated with Ionomycin] results in increased expression of TRMT5 mRNA (PMID 25613284)
- [Tetradecanoylphorbol Acetate co-treated with Ionomycin] results in increased expression of TRMT6 mRNA (PMID 25613284)
- [Tetradecanoylphorbol Acetate co-treated with Ionomycin] results in increased expression of TRMU mRNA (PMID 25613284)
- [Tetradecanoylphorbol Acetate co-treated with Ionomycin] results in increased expression of TRNT1 mRNA (PMID 25613284)
- [Tetradecanoylphorbol Acetate co-treated with Ionomycin] affects the expression of TROAP mRNA (PMID 25613284)
- [Tetradecanoylphorbol Acetate co-treated with Ionomycin] results in decreased expression of TRPC4AP mRNA (PMID 25613284)
- [Tetradecanoylphorbol Acetate co-treated with Ionomycin] results in decreased expression of TRPS1 mRNA (PMID 25613284)
- [Tetradecanoylphorbol Acetate co-treated with Ionomycin] results in increased expression of TRUB1 mRNA (PMID 25613284)
- [Tetradecanoylphorbol Acetate co-treated with Ionomycin] results in increased expression of TSC22D2 mRNA (PMID 25613284)
- [Tetradecanoylphorbol Acetate co-treated with Ionomycin] results in decreased expression of TSC22D3 mRNA (PMID 25613284)
- [Tetradecanoylphorbol Acetate co-treated with Ionomycin] results in increased expression of TSEN2 mRNA (PMID 25613284)
- [Tetradecanoylphorbol Acetate co-treated with Ionomycin] results in increased expression of TSFM mRNA (PMID 25613284)
- [Tetradecanoylphorbol Acetate co-treated with Ionomycin] results in decreased expression of TSHZ3 mRNA (PMID 25613284)
- [Tetradecanoylphorbol Acetate co-treated with Ionomycin] results in increased expression of TSN mRNA (PMID 25613284)
- [Tetradecanoylphorbol Acetate co-treated with Ionomycin] results in decreased expression of TSPAN13 mRNA (PMID 25613284)
- [Tetradecanoylphorbol Acetate co-treated with Ionomycin] results in decreased expression of TSPAN14 mRNA (PMID 25613284)
- [Tetradecanoylphorbol Acetate co-treated with Ionomycin] results in decreased expression of TSPAN15 mRNA (PMID 25613284)
- [Tetradecanoylphorbol Acetate co-treated with Ionomycin] results in decreased expression of TSPAN3 mRNA (PMID 25613284)
- [Tetradecanoylphorbol Acetate co-treated with Ionomycin] results in decreased expression of TSPAN31 mRNA (PMID 25613284)
- [Tetradecanoylphorbol Acetate co-treated with Ionomycin] results in decreased expression of TSPAN5 mRNA (PMID 25613284)
- [Tetradecanoylphorbol Acetate co-treated with Ionomycin] results in decreased expression of TSPO mRNA (PMID 25613284)
- [Tetradecanoylphorbol Acetate co-treated with Ionomycin] affects the expression of TSPYL4 mRNA (PMID 25613284)
- [Tetradecanoylphorbol Acetate co-treated with Ionomycin] results in increased expression of TSR1 mRNA (PMID 25613284)
- [Tetradecanoylphorbol Acetate co-treated with Ionomycin] results in decreased expression of TSTD1 mRNA (PMID 25613284)
- [Tetradecanoylphorbol Acetate co-treated with Ionomycin] results in decreased expression of TTC14 mRNA (PMID 25613284)
- [Tetradecanoylphorbol Acetate co-treated with Ionomycin] results in decreased expression of TTC17 mRNA (PMID 25613284)
- [Tetradecanoylphorbol Acetate co-treated with Ionomycin] results in increased expression of TTC19 mRNA (PMID 25613284)
- [Tetradecanoylphorbol Acetate co-treated with Ionomycin] results in increased expression of TTC27 mRNA (PMID 25613284)
- [Tetradecanoylphorbol Acetate co-treated with Ionomycin] results in decreased expression of TTC3 mRNA (PMID 25613284)
- [Tetradecanoylphorbol Acetate co-treated with Ionomycin] results in increased expression of TTC32 mRNA (PMID 25613284)
- [Tetradecanoylphorbol Acetate co-treated with Ionomycin] results in decreased expression of TTC33 mRNA (PMID 25613284)
- [Tetradecanoylphorbol Acetate co-treated with Ionomycin] results in increased expression of TTC39B mRNA (PMID 25613284)
- [Tetradecanoylphorbol Acetate co-treated with Ionomycin] results in increased expression of TTC4 mRNA (PMID 25613284)
- [Tetradecanoylphorbol Acetate co-treated with Ionomycin] affects the expression of TTC5 mRNA (PMID 25613284)
- [Tetradecanoylphorbol Acetate co-treated with Ionomycin] results in increased expression of TTC9C mRNA (PMID 25613284)
- [Tetradecanoylphorbol Acetate co-treated with Ionomycin] results in increased expression of TTK mRNA (PMID 25613284)
- [Tetradecanoylphorbol Acetate co-treated with Ionomycin] results in increased expression of TTLL7 mRNA (PMID 25613284)
- [Tetradecanoylphorbol Acetate co-treated with Ionomycin] results in increased expression of TUBA1A mRNA (PMID 25613284)
- [Tetradecanoylphorbol Acetate co-treated with Ionomycin] results in decreased expression of TUBA8 mRNA (PMID 25613284)
- [Tetradecanoylphorbol Acetate co-treated with Ionomycin] results in increased expression of TUBA8 mRNA (PMID 25613284)
- [Tetradecanoylphorbol Acetate co-treated with Ionomycin] results in increased expression of TUBB mRNA (PMID 25613284)
- [Tetradecanoylphorbol Acetate co-treated with Ionomycin] affects the expression of TUBB1 mRNA (PMID 25613284)
- [Tetradecanoylphorbol Acetate co-treated with Ionomycin] results in increased expression of TUBG1 mRNA (PMID 25613284)
- [Tetradecanoylphorbol Acetate co-treated with Ionomycin] results in increased expression of TUBGCP3 mRNA (PMID 25613284)
- [Tetradecanoylphorbol Acetate co-treated with Ionomycin] results in increased expression of TUFM mRNA (PMID 25613284)
- [Tetradecanoylphorbol Acetate co-treated with Ionomycin] results in decreased expression of TULP4 mRNA (PMID 25613284)
- [Tetradecanoylphorbol Acetate co-treated with Ionomycin] results in decreased expression of TUT7 mRNA (PMID 25613284)
- [Tetradecanoylphorbol Acetate co-treated with Ionomycin] results in increased expression of TWSG1 mRNA (PMID 25613284)
- [Tetradecanoylphorbol Acetate co-treated with Ionomycin] results in increased expression of TXN mRNA (PMID 25613284)
- [Tetradecanoylphorbol Acetate co-treated with Ionomycin] results in decreased expression of TXNDC11 mRNA (PMID 25613284)
- [Tetradecanoylphorbol Acetate co-treated with Ionomycin] results in increased expression of TXNDC17 mRNA (PMID 25613284)
- [Tetradecanoylphorbol Acetate co-treated with Ionomycin] results in decreased expression of TXNIP mRNA (PMID 25613284)
- [Tetradecanoylphorbol Acetate co-treated with Ionomycin] results in increased expression of TXNL1 mRNA (PMID 25613284)
- [Tetradecanoylphorbol Acetate co-treated with Ionomycin] results in increased expression of TXNL4A mRNA (PMID 25613284)
- [Tetradecanoylphorbol Acetate co-treated with Ionomycin] affects the expression of TXNRD1 mRNA (PMID 25613284)
- [Tetradecanoylphorbol Acetate co-treated with Ionomycin] results in increased expression of TYMS mRNA (PMID 25613284)
- [Tetradecanoylphorbol Acetate co-treated with Ionomycin] results in decreased expression of TYROBP mRNA (PMID 25613284)
- [Tetradecanoylphorbol Acetate co-treated with Ionomycin] results in increased expression of TYW3 mRNA (PMID 25613284)
- [Tetradecanoylphorbol Acetate co-treated with Ionomycin] results in increased expression of TYW5 mRNA (PMID 25613284)
- [Tetradecanoylphorbol Acetate co-treated with Ionomycin] results in increased expression of U2SURP mRNA (PMID 25613284)
- [Tetradecanoylphorbol Acetate co-treated with Ionomycin] results in increased expression of UAP1 mRNA (PMID 25613284)
- [Tetradecanoylphorbol Acetate co-treated with Ionomycin] results in increased expression of UBA2 mRNA (PMID 25613284)
- [Tetradecanoylphorbol Acetate co-treated with Ionomycin] results in increased expression of UBA3 mRNA (PMID 25613284)
- [Tetradecanoylphorbol Acetate co-treated with Ionomycin] results in increased expression of UBA5 mRNA (PMID 25613284)
- [Tetradecanoylphorbol Acetate co-treated with Ionomycin] results in increased expression of UBA6 mRNA (PMID 25613284)
- [Tetradecanoylphorbol Acetate co-treated with Ionomycin] results in decreased expression of UBA7 mRNA (PMID 25613284)
- [Tetradecanoylphorbol Acetate co-treated with Ionomycin] results in decreased expression of UBAP1 mRNA (PMID 25613284)
- [Tetradecanoylphorbol Acetate co-treated with Ionomycin] results in increased expression of UBAP2 mRNA (PMID 25613284)
- [Tetradecanoylphorbol Acetate co-treated with Ionomycin] results in decreased expression of UBASH3A mRNA (PMID 25613284)
- [Tetradecanoylphorbol Acetate co-treated with Ionomycin] affects the expression of UBE2C mRNA (PMID 25613284)
- [Tetradecanoylphorbol Acetate co-treated with Ionomycin] results in decreased expression of UBE2D4 mRNA (PMID 25613284)
- [Tetradecanoylphorbol Acetate co-treated with Ionomycin] results in increased expression of UBE2G1 mRNA (PMID 25613284)
- [Tetradecanoylphorbol Acetate co-treated with Ionomycin] results in increased expression of UBE2G2 mRNA (PMID 25613284)
- [Tetradecanoylphorbol Acetate co-treated with Ionomycin] results in decreased expression of UBE2H mRNA (PMID 25613284)
- [Tetradecanoylphorbol Acetate co-treated with Ionomycin] results in increased expression of UBE2J1 mRNA (PMID 25613284)
- [Tetradecanoylphorbol Acetate co-treated with Ionomycin] results in increased expression of UBE2K mRNA (PMID 25613284)
- [Tetradecanoylphorbol Acetate co-treated with Ionomycin] results in decreased expression of UBE2L6 mRNA (PMID 25613284)
- [Tetradecanoylphorbol Acetate co-treated with Ionomycin] results in increased expression of UBE2M mRNA (PMID 25613284)
- [Tetradecanoylphorbol Acetate co-treated with Ionomycin] results in decreased expression of UBE2Q1 mRNA (PMID 25613284)
- [Tetradecanoylphorbol Acetate co-treated with Ionomycin] results in increased expression of UBE2Q2 mRNA (PMID 25613284)
- [Tetradecanoylphorbol Acetate co-treated with Ionomycin] results in increased expression of UBE2S mRNA (PMID 25613284)
- [Tetradecanoylphorbol Acetate co-treated with Ionomycin] results in increased expression of UBE2T mRNA (PMID 25613284)
- [Tetradecanoylphorbol Acetate co-treated with Ionomycin] results in decreased expression of UBE2Z mRNA (PMID 25613284)
- [Tetradecanoylphorbol Acetate co-treated with Ionomycin] results in decreased expression of UBL3 mRNA (PMID 25613284)
- [Tetradecanoylphorbol Acetate co-treated with Ionomycin] results in decreased expression of UBL7 mRNA (PMID 25613284)
- [Tetradecanoylphorbol Acetate co-treated with Ionomycin] results in increased expression of UBQLN1 mRNA (PMID 25613284)
- [Tetradecanoylphorbol Acetate co-treated with Ionomycin] results in increased expression of UBQLN4 mRNA (PMID 25613284)
- [Tetradecanoylphorbol Acetate co-treated with Ionomycin] results in increased expression of UBR1 mRNA (PMID 25613284)
- [Tetradecanoylphorbol Acetate co-treated with Ionomycin] results in decreased expression of UBR2 mRNA (PMID 25613284)
- [Tetradecanoylphorbol Acetate co-treated with Ionomycin] results in decreased expression of UBR3 mRNA (PMID 25613284)
- [Tetradecanoylphorbol Acetate co-treated with Ionomycin] results in increased expression of UBR5 mRNA (PMID 25613284)
- [Tetradecanoylphorbol Acetate co-treated with Ionomycin] results in decreased expression of UBTD1 mRNA (PMID 25613284)
- [Tetradecanoylphorbol Acetate co-treated with Ionomycin] results in decreased expression of UBXN4 mRNA (PMID 25613284)
- [Tetradecanoylphorbol Acetate co-treated with Ionomycin] results in increased expression of UCHL3 mRNA (PMID 25613284)
- [Tetradecanoylphorbol Acetate co-treated with Ionomycin] results in increased expression of UCHL5 mRNA (PMID 25613284)
- [Tetradecanoylphorbol Acetate co-treated with Ionomycin] results in increased expression of UCK2 mRNA (PMID 25613284)
- [Tetradecanoylphorbol Acetate co-treated with Ionomycin] results in decreased expression of UCP2 mRNA (PMID 25613284)
- [Tetradecanoylphorbol Acetate co-treated with Ionomycin] results in decreased expression of UFC1 mRNA (PMID 25613284)
- [Tetradecanoylphorbol Acetate co-treated with Ionomycin] results in decreased expression of UFD1 mRNA (PMID 25613284)
- [Tetradecanoylphorbol Acetate co-treated with Ionomycin] results in increased expression of UFM1 mRNA (PMID 25613284)
- [Tetradecanoylphorbol Acetate co-treated with Ionomycin] results in increased expression of UGCG mRNA (PMID 25613284)
- [Tetradecanoylphorbol Acetate co-treated with Ionomycin] results in decreased expression of UGP2 mRNA (PMID 25613284)
- [Tetradecanoylphorbol Acetate co-treated with Ionomycin] results in decreased expression of UGT1A7 mRNA (PMID 25613284)
- [Tetradecanoylphorbol Acetate co-treated with Ionomycin] results in decreased expression of ULK1 mRNA (PMID 25613284)
- [Tetradecanoylphorbol Acetate co-treated with Ionomycin] results in increased expression of ULK2 mRNA (PMID 25613284)
- [Tetradecanoylphorbol Acetate co-treated with Ionomycin] results in decreased expression of UMOD mRNA (PMID 25613284)
- [Tetradecanoylphorbol Acetate co-treated with Ionomycin] results in increased expression of UMPS mRNA (PMID 25613284)
- [Tetradecanoylphorbol Acetate co-treated with Ionomycin] results in increased expression of UNC119B mRNA (PMID 25613284)
- [Tetradecanoylphorbol Acetate co-treated with Ionomycin] results in decreased expression of UNC13B mRNA (PMID 25613284)
- [Tetradecanoylphorbol Acetate co-treated with Ionomycin] results in decreased expression of UNC13D mRNA (PMID 25613284)
- [Tetradecanoylphorbol Acetate co-treated with Ionomycin] results in increased expression of UNG mRNA (PMID 25613284)
- [Tetradecanoylphorbol Acetate co-treated with Ionomycin] results in decreased expression of UPB1 mRNA (PMID 25613284)
- [Tetradecanoylphorbol Acetate co-treated with Ionomycin] results in decreased expression of UPF2 mRNA (PMID 25613284)
- [Tetradecanoylphorbol Acetate co-treated with Ionomycin] results in increased expression of UPF3B mRNA (PMID 25613284)
- [Tetradecanoylphorbol Acetate co-treated with Ionomycin] results in increased expression of UQCRQ mRNA (PMID 25613284)
- [Tetradecanoylphorbol Acetate co-treated with Ionomycin] results in increased expression of URB1 mRNA (PMID 25613284)
- [Tetradecanoylphorbol Acetate co-treated with Ionomycin] results in increased expression of URB2 mRNA (PMID 25613284)
- [Tetradecanoylphorbol Acetate co-treated with Ionomycin] results in increased expression of URI1 mRNA (PMID 25613284)
- [Tetradecanoylphorbol Acetate co-treated with Ionomycin] results in increased expression of USP1 mRNA (PMID 25613284)
- [Tetradecanoylphorbol Acetate co-treated with Ionomycin] results in increased expression of USP10 mRNA (PMID 25613284)
- [Tetradecanoylphorbol Acetate co-treated with Ionomycin] results in increased expression of USP12 mRNA (PMID 25613284)
- [Tetradecanoylphorbol Acetate co-treated with Ionomycin] results in increased expression of USP14 mRNA (PMID 25613284)
- [Tetradecanoylphorbol Acetate co-treated with Ionomycin] results in decreased expression of USP15 mRNA (PMID 25613284)
- [Tetradecanoylphorbol Acetate co-treated with Ionomycin] results in increased expression of USP16 mRNA (PMID 25613284)
- [Tetradecanoylphorbol Acetate co-treated with Ionomycin] results in decreased expression of USP21 mRNA (PMID 25613284)
- [Tetradecanoylphorbol Acetate co-treated with Ionomycin] results in decreased expression of USP25 mRNA (PMID 25613284)
- [Tetradecanoylphorbol Acetate co-treated with Ionomycin] results in decreased expression of USP3 mRNA (PMID 25613284)
- [Tetradecanoylphorbol Acetate co-treated with Ionomycin] results in decreased expression of USP32 mRNA (PMID 25613284)
